Operon: nmpC
Organism: Escherichia coli K-12 MG1655
Source: RegulonDB 14.5
Location: 574529-576825, reverse strand
Promoter sequences: the transcription start is the capital letter

Genes in order:
1. nmpC (b0553): DLP12 prophage; putative outer membrane porin NmpC

Transcription units:
- nmpC, from promoter nmpCp, start -45 from nmpC, sequence aacgagaaaccaaaacttacatcttgaaataatcacattgattagatgaatatttatcgcGcagtgacatcattttttaat; activated by CRP-cyclic-AMP; repressed by OmpR-P, IHF, MprA, RybB. Strong evidence, PMID 3017988, 8057841, 29468195.
